MyModel_Combined_SimulationTest (GINsim logical model, repository heshambarakat24/prolif-tex-atlas)

The model is organized into nine functional modules representing
TCR signaling, MAPK activation, calcium/NFAT-driven exhaustion,
NFkB-mediated survival, apoptosis, cell cycle control, stress responses,
metabolic regulation, and mitochondrial dynamics.


Species
- TCR: levels 0-1. This node represents the TCR heterodimer, including the CD3 complex as well. It is an input node. The functional level 1 is analog to the antigen encounter. The early TCR signaling is reviewed in [2].
- CD28: levels 0-1. This node represents the costimulatory CD28 protein. It is an input node. The functional level 1 is analog to the ligation with CD80/CD86 molecule. The relevance of CD28 on the early TCR signaling is reviewed in [2].
- LCK: levels 0-1. This node represents the Src-family kinase LCK protein. Its action on the early TCR signaling is reviewed in [2].
- ZAP70: levels 0-1. This node represents the tyrosine kinase ZAP-70, one of the most relevant of the kinases involved on the early TCR signaling [2], [3]. It is a redox sensitive node [4], [5].
- LAT: levels 0-1. This node represent the scaffold protein LAT, important for the downstream signaling derived from the TCR activation [2]. It is a redox sensitive node [3], [4].
- SLP76: levels 0-1. This node represents the Src homology 2 (SH2) domain-containing leukocyte protein of 76 kDa, a substrate of ZAP70 connecting TCR signals with downstream activation of RAS and calcium pathways [2], [3].
- RASGRP: levels 0-1. RASGRP = DAG  This node represents the RAS exchange factor RASGRP1, an important activator of RAS during TCR activation [2].
- SOS: levels 0-1. This node represents the RAS activator protein SOS. It is an important mediator of the TCR signals [2], [3].
- GRB2: levels 0-1. This node represent the early TCR signaling protein GRB2 involved in the LAT signalosome.
- PLCg: levels 0-1. This node represents the phospholipase C gamma, an important signaling protein connecting the TCR signals with the downstream calcium currents [2], [3].
- PI3K: levels 0-1. HB: The PI3K branch was refined by explicitly defining AKT activation as dependent on PIP3, PDK1, and TORC2, while SGK activation was defined as dependent on PDK1 and TORC2. This preserved the mechanistic structure of the original TCR-redox model while avoiding spurious positive feedback through PKCθ.  This node represents the phosphatidylinositol 3'-kinase (PI3K), an important mediator of the CD28 signaling pathway [2], [3]. This node is important for the metabolic shift neccesary upon T cell activation [4].
- PIP3: levels 0-1. This node represents the second messenger phosphatidylinositol 3,4,5-trisphosphate (PIP3), important in the PI3K signaling pathway [2], [3].
- DAG: levels 0-1. This node represents the molecule diacylglycerol, an important second messenger downstream teh TCR signaling pathway [2].
- SHP2: levels 0-1. This node represent the tyrosine phosphatase SHP-2, an important negative modulator of the early TCR signaling. It is a redox sensitive node [2], [3].
- PTEN: levels 0-1. This node represents the phosphatase with sequence homology to tensin (PTEN), a negative modulator of PI3K signaling pathway. It is a redox sensitive node [2].
- RAS: levels 0-1. This node represents the small GTPase RAS, important for T cell activation [6].
- ORAI1: levels 0-1. This node represents the ORAI1 calcium channel. It is located at the cytoplasmic membrane, and is the main channel responsible for the Store Operated Calcium Entry (SOCE) in T cells [3], [4]. It is a redox sensitive protein [2].
- IP3: levels 0-1. This node represents the second messenger inositol-1,4,5-trisphosphate (IP3), produced by the action of the PLC gamma enzyme. It is an important connection between the TCR signals and the calcium currents [2], [3].
- IP3R: levels 0-1. This node represents the inositol trisphosphate receptor (IP3) located at the endoplasmic reticulum membrane. It is a calcium channel opened by the ligation with inositol-1,4,5-trisphosphate (IP3). It induces the depletion of the internal calcium stores [2]. It is a redox sensitive node [3].
- STIM: levels 0-1. This node represents the calcium sensor and activator of SOCE STIM1, located at the endoplasmic reticulum. It senses the depletion of the internal calcium reserves and activates ORAI1 [2], [3]. It is also a redox sensitive node [4], [5].
- Calmodulin: levels 0-1. CALM = cCa This node represents calmodulin, a sensor for intracellular calcium [2].  Branch 1: Calcineurin cCa → CALM → Calcineurin → NFAT cCa → CALM → Calcineurin → DRP1 This gives you:  exhaustion (NFAT → TOX / NR4A)  mitochondrial fission (via DRP1)  Branch 2: CAMK2 cCa → CALM → CAMK2 → AMPK This gives you:  metabolic/stress coupling
- Calcineurin: levels 0-1. Calcineurin = CALM This node represents the phosphatase calcineurin. This enzyme activates NFAT transcription factor upon elevated cytosolic calcium levels [2], [3], [4].  You asked: “Will I get mitochondrial fragmentation together with exhaustion?” Answer: YES — and that is correct biology Because: cCa → Calcineurin → NFAT → exhaustion cCa → Calcineurin → DRP1 → fission So: 👉 Same upstream signal (calcium) drives both exhaustion program mitochondrial fragmentation  This gives you: Shared upstream → diverging outcomes Then the system decides fate based on: AKT / ERK / TORC1 (growth) AMPK / p53
- RAF: levels 0-1. This node represents the serine/threonine kinase Raf-1, a MAPKKK upstream of ERK [2], [3], [4].
- MEK: levels 0-1. This node represents the mitogen-activated protein kinase kinase 7. It is an activator of ERK [2], [3].
- cCa: levels 0-1. Branch 1: Calcineurin cCa = IP3R OR ORAI1  You have two calcium inputs:  1. Fast ER release IP3R → cCa 2. Sustained SOCE IP3R → STIM → ORAI1 → cCa  This is actually better than most simplified models, because it captures:  transient calcium (IP3R)  sustained calcium (STIM/ORAI1)
- CAMK2: levels 0-1. Calcineurin = CALM HGNC:1461 15843557  This node represents the calcium/calmodulin-dependent protein kinase II. This enzyme connects the calcium waves with other signaling events important for T cells activation and proliferation [2].
- ERK: levels 0-1. This node represents the Extracellular regulated Kinase, a MAPK. It is an important regulator of T cells activation and proliferation [2], [3].
- NFAT: levels 0-1. CAMK2 = CALM This node represents the Nuclear Factor of Activated T cells. It is an important transcriptional regulator of T cell fate upon stimulation [2], [3]. In combination with AP1 it promotes activation, but alone it promotes anergy [4].  HB: NFAT should likely be kept in the model, because it provides a mechanistic link between TCR signalling and the exhaustion program, allowing the model to represent exhausted T cells that either retain or lose proliferative competence.
- PD1: levels 0-1. PD1 = external input  PD1 acts mainly by suppressing ERK/AKT/metabolic activation, and its effects on mitochondrial dynamics/ROS are best represented indirectly, not as a direct PD1 ⊣ DRP1 or PD1 → cROS edge. In T cells, PD-1 signaling has been reported to reduce Drp1 Ser616 phosphorylation and mitochondrial fragmentation via ERK1/2 and mTOR pathway suppression, and PD-1 ligation also suppresses glycolysis and favors FAO/metabolic restraint.
- NR4A: levels 0-1. NR4A = NFAT
- Exhaustion: levels 0-1. Exhaustion = TOX OR NR4A
- TOX: levels 0-1. TOX = NFAT
- DUSP4: levels 0-1
- CBLB: levels 0-1
- FYN: levels 0-1
- IKK: levels 0-1
- IkB: levels 0-1
- NFkB: levels 0-1
- FOS: levels 0-1
- AP1: levels 0-1
- IL2: levels 0-1
- CTLA4: levels 0-1
- TNFRSF9: levels 0-1
- cMYC: levels 0-1
- PKCTheta: levels 0-1
- JAKSTAT3_Pressure: levels 0-1
- IL6: levels 0-1
- IL6R_gp130: levels 0-1
- JAK_STAT3: levels 0-1
- STAT3: levels 0-1
- SOCS3: levels 0-1
- TGFb: levels 0-1
- TGFBR: levels 0-1
- SMAD2_3: levels 0-1
- IFNg: levels 0-1
- IFNGR: levels 0-1
- STAT1: levels 0-1
- IRF2: levels 0-1
- IFN_Response: levels 0-1
- VCAM1: levels 0-1
- Inflammation: levels 0-1
- Stress_Checkpoint: levels 0-1
- TNFa: levels 0-1
- TNFR: levels 0-1
- AKT: levels 0-1
- PDK1: levels 0-1
- SGK: levels 0-1
- TORC2: levels 0-1
- FOXO: levels 0-1
- CPT1: levels 0-1
- FAS: levels 0-1
- OXPHOS: levels 0-1
- cATP_ADP: levels 0-1
- AMP_ATP: levels 0-1
- FAO: levels 0-1
- AMPK: levels 0-1
- GLYCOLYSIS: levels 0-1
- HIF1A: levels 0-1
- TORC1: levels 0-1
- p53: levels 0-1
- p21: levels 0-1
- CyclinD1: levels 0-1
- E2F1: levels 0-1
- RB: levels 0-1
- CyclinE: levels 0-1
- p27Kip1: levels 0-1
- G1S_Entry: levels 0-1
- CDK1: levels 0-1
- p38: levels 0-1
- Metabolic_Competence: levels 0-1
- ATR: levels 0-1
- Replication_Stress: levels 0-1
- CHK1: levels 0-1
- Wee1: levels 0-1
- FoxM1: levels 0-1
- Plk1: levels 0-1
- CyclinB: levels 0-1
- Proliferation: levels 0-1
- Cdc25C: levels 0-1
- Mitotic_Commitment: levels 0-1
- JAK_STAT1: levels 0-1
- PD1_mRNA: levels 0-1
- FANCG: levels 0-1
- CDCA4: levels 0-1
- CIITA: levels 0-1
- HLA_DRB1: levels 0-1
- TRAF2: levels 0-1
- CARD11: levels 0-1

Logical rules
- TCR: otherwise 0
   inputs: LCK (activates)
   PMID 19132916
- CD28: otherwise 0
   inputs: LCK (activates), CTLA4 (inhibits)
   PMID 27192564
- ZAP70: otherwise 0
   inputs: LCK (activates), CD28 (activates), FYN (activates), SHP2 (inhibits)
   PMID 1423621, PMID 16273097, PMID 25287889, PMID 11744042
- LAT: level 1 if ZAP70; otherwise 0
   inputs: ZAP70 (activates)
   PMID 9489702, PMID 10657671, PMID 11756537
- SLP76: level 1 if LAT and ZAP70; otherwise 0
   inputs: ZAP70 (activates), LAT (activates)
   PMID 8702662, PMID 10021361
- RASGRP: otherwise 0
   inputs: DAG (activates)
   PMID 15899849
- SOS: otherwise 0
   inputs: GRB2 (activates)
   PMID 9846483, PMID 17283063
- GRB2: level 1 if LAT; otherwise 0
   inputs: LAT (activates)
   PMID 9846483, PMID 8479536
- PLCg: level 1 if LAT and SLP76; otherwise 0
   inputs: SLP76 (activates), LAT (activates)
   PMID 17148460, PMID 11994416
- PI3K: level 1 if CD28 or SLP76; otherwise 0
   inputs: SLP76 (activates), CD28 (activates), CBLB (inhibits)
   PMID 11994416, PMID 8183372, PMID 12121659
- PIP3: level 1 if PI3K and not PTEN; otherwise 0
   inputs: PTEN (inhibits), PI3K (activates)
   PMID 12670391, PMID 30692200
- DAG: level 1 if PLCg; otherwise 0
   inputs: PLCg (activates)
   PMID 17548359
- SHP2: level 1 if not LCK; otherwise 0
   inputs: PD1 (activates)
   PMID 17982034, PMID 20682913
- PTEN: level 1 if not LCK; otherwise 0
   inputs: LCK (inhibits)
   PMID 15534200
- RAS: level 1 if RASGRP or SOS; otherwise 0
   inputs: RASGRP (activates), SOS (activates)
   PMID 10807788, PMID 9582122, PMID 15899849, PMID 9846483, PMID 17283063
- ORAI1: level 1 if STIM; otherwise 0
   inputs: STIM (activates)
   PMID 20354224, PMID 19754898, PMID 16582901
- IP3: level 1 if PLCg; otherwise 0
   inputs: PLCg (activates)
   PMID 26052328, PMID 23805141
- IP3R: level 1 if IP3; otherwise 0
   inputs: IP3 (activates)
   PMID 26052328, PMID 30228182
- STIM: level 1 if IP3R; otherwise 0
   inputs: IP3R (activates)
   PMID 15866891, PMID 16005298, PMID 24053140, PMID 28900911
- Calmodulin: level 1 if cCa; otherwise 0
   inputs: cCa (activates)
   PMID 19290928
- Calcineurin: level 1 if Calmodulin; otherwise 0
   inputs: Calmodulin (activates)
   PMID 1715244, PMID 27941787, PMID 11015619
- RAF: otherwise 0
   inputs: RAS (activates)
   PMID 9826444, PMID 14737111, PMID 19542438
- MEK: level 1 if RAF; otherwise 0
   inputs: RAF (activates)
   PMID 19542438, PMID 12899942
- cCa: level 1 if IP3R or ORAI1; level 1 if active inputs are exactly {}; otherwise 0
   inputs: IP3R (activates), ORAI1 (activates)
   PMID 29030115, PMID 30622345, PMID 26100311, PMID 23408835
- CAMK2: level 1 if Calmodulin; otherwise 0
   inputs: Calmodulin (activates)
   PMID 15843557
- ERK: otherwise 0
   inputs: MEK (activates), DUSP4 (inhibits)
   PMID 19017950, PMID 26990855
- NFAT: level 1 if Calcineurin; otherwise 0
   inputs: Calcineurin (activates)
   PMID 20725108, PMID 12975316, PMID 25680272
- PD1: otherwise 0
   inputs: LCK (activates), FYN (activates)
- NR4A: level 1 if NFAT; otherwise 0
   inputs: NFAT (activates)
- Exhaustion: otherwise 0
   inputs: NR4A (activates), TOX (activates)
- TOX: otherwise 0
   inputs: NFAT (activates)
- DUSP4: otherwise 0
   inputs: ERK (activates)
- CBLB: otherwise 0
   inputs: LCK (activates)
- FYN: otherwise 0
   inputs: TCR (activates)
- IKK: otherwise 0
   inputs: TNFR (activates), PKCTheta (activates), CARD11 (activates)
- IkB: otherwise 0
   inputs: IKK (inhibits)
- NFkB: otherwise 0
   inputs: TRAF2 (activates), IkB (inhibits)
- FOS: otherwise 0
   inputs: ERK (activates)
- AP1: otherwise 0
   inputs: FOS (activates)
- IL2: otherwise 0
   inputs: NFAT (activates), AP1 (activates), NFkB (activates)
- cMYC: otherwise 0
   inputs: E2F1 (activates), ERK (activates), TORC1 (activates)
- PKCTheta: otherwise 0
   inputs: DAG (activates)
- IL6: otherwise 0
   inputs: JAKSTAT3_Pressure (activates)
- IL6R_gp130: otherwise 0
   inputs: IL6 (activates)
- JAK_STAT3: otherwise 0
   inputs: IL6R_gp130 (activates), SOCS3 (inhibits)
- STAT3: otherwise 0
   inputs: JAK_STAT3 (activates)
- SOCS3: otherwise 0
   inputs: STAT3 (activates)
- TGFBR: otherwise 0
   inputs: TGFb (activates)
- SMAD2_3: otherwise 0
   inputs: TGFBR (activates)
- IFNGR: otherwise 0
   inputs: IFNg (activates)
- STAT1: otherwise 0
   inputs: JAK_STAT1 (activates)
- IRF2: otherwise 0
   inputs: STAT1 (activates)
- IFN_Response: otherwise 0
   inputs: IRF2 (activates)
- VCAM1: otherwise 0
   inputs: NFkB (activates)
- Inflammation: otherwise 0
   inputs: NFkB (activates)
- TNFR: otherwise 0
   inputs: TNFa (activates)
- AKT: otherwise 0
   inputs: PDK1 (activates), TORC2 (activates), TNFRSF9 (activates), PIP3 (activates)
- PDK1: otherwise 0
   inputs: PIP3 (activates)
- SGK: otherwise 0
   inputs: PDK1 (activates), TORC2 (activates)
- TORC2: otherwise 0
   inputs: PIP3 (activates)
- FOXO: otherwise 0
   inputs: SGK (inhibits), AMPK (activates), AKT (inhibits), Plk1 (inhibits), ERK (inhibits), cMYC (inhibits)
- CPT1: otherwise 0
   inputs: FAS (inhibits)
- FAS: otherwise 0
   inputs: AMPK (inhibits), TORC1 (activates)
- OXPHOS: otherwise 0
   inputs: FAO (activates)
- cATP_ADP: otherwise 0
   inputs: OXPHOS (activates), GLYCOLYSIS (activates)
- AMP_ATP: otherwise 0
   inputs: cATP_ADP (inhibits)
- FAO: otherwise 0
   inputs: CPT1 (activates)
- AMPK: otherwise 0
   inputs: AMP_ATP (activates), CAMK2 (activates), cATP_ADP (inhibits)
- GLYCOLYSIS: otherwise 0
   inputs: HIF1A (activates), cMYC (activates)
- HIF1A: otherwise 0
   inputs: TORC1 (activates)
- TORC1: otherwise 0
   inputs: AMPK (inhibits), AKT (activates)
- p53: otherwise 0
   inputs: p38 (activates), Stress_Checkpoint (activates)
- p21: otherwise 0
   inputs: SMAD2_3 (activates), cMYC (inhibits), p53 (activates)
- CyclinD1: otherwise 0
   inputs: p21 (inhibits), cMYC (activates)
- E2F1: otherwise 0
   inputs: RB (inhibits), CyclinE (activates), CyclinD1 (activates)
- RB: otherwise 0
   inputs: CyclinE (inhibits), CyclinD1 (inhibits)
- CyclinE: otherwise 0
   inputs: p21 (inhibits), E2F1 (activates), p27Kip1 (inhibits)
- p27Kip1: otherwise 0
   inputs: CDK1 (inhibits), SMAD2_3 (activates), FOXO (activates)
- G1S_Entry: otherwise 0
   inputs: E2F1 (activates), Metabolic_Competence (activates)
- CDK1: otherwise 0
   inputs: Cdc25C (activates), CyclinB (activates), Wee1 (inhibits)
- p38: otherwise 0
   inputs: ZAP70 (activates)
- Metabolic_Competence: otherwise 0
   inputs: OXPHOS (activates), GLYCOLYSIS (activates), TORC1 (activates), cMYC (activates), FAO (activates), cATP_ADP (activates)
- ATR: otherwise 0
   inputs: Replication_Stress (activates)
- Replication_Stress: otherwise 0
   inputs: G1S_Entry (activates)
- CHK1: otherwise 0
   inputs: ATR (activates)
- Wee1: otherwise 0
   inputs: Plk1 (inhibits), CHK1 (activates)
- FoxM1: otherwise 0
   inputs: CDK1 (activates), Plk1 (activates)
- Plk1: otherwise 0
   inputs: CDK1 (activates), FoxM1 (activates)
- CyclinB: otherwise 0
   inputs: FoxM1 (activates)
- Proliferation: otherwise 0
   inputs: Mitotic_Commitment (activates)
- Cdc25C: otherwise 0
   inputs: CDK1 (activates), Plk1 (activates), CHK1 (inhibits)
- Mitotic_Commitment: otherwise 0
   inputs: CDK1 (activates)
- JAK_STAT1: otherwise 0
   inputs: IFNGR (activates)
- PD1_mRNA: otherwise 0
   inputs: STAT3 (activates)
- FANCG: otherwise 0
   inputs: Replication_Stress (activates)
- CDCA4: otherwise 0
   inputs: E2F1 (activates)
- CIITA: otherwise 0
   inputs: IRF2 (activates), STAT1 (activates)
- HLA_DRB1: otherwise 0
   inputs: CIITA (activates)
- TRAF2: otherwise 0
   inputs: TNFRSF9 (activates)
- CARD11: otherwise 0
   inputs: CAMK2 (activates)